Pathway: S-adenosyl-L-methionine biosynthesis
Organism: Phocaeicola vulgatus (strain ATCC 8482 / DSM 1447 / JCM 5826 / CCUG 4940 / NBRC 14291 / NCTC 11154) (Bacteroides vulgatus)

Class: Amino-acid biosynthesis

Sub-pathway: S-adenosyl-L-methionine from L-methionine
Step 1 of 1: S-adenosylmethionine synthase, gene metK (BVU_1184), UniProt A6KZL1, EC 2.5.1.6
  L-methionine + ATP + H2O = S-adenosyl-L-methionine + phosphate + diphosphate [RHEA:21080]
  Cofactors: Mg(2+), K(+)
  Location: Cytoplasm
  Function: Catalyzes the formation of S-adenosylmethionine (AdoMet) from methionine and ATP. The overall synthetic reaction is composed of two sequential steps, AdoMet formation and the subsequent tripolyphosphate hydrolysis which occurs prior to release of AdoMet from the enzyme.
  Evidence for the pathway: by sequence model
